# Purine biosynthesis
Organism: Homo sapiens
Source: UniProt keyword, keyword

Members (12):
ADSL, ADSS1, ADSS2, ATIC, GART, GMPS, IMPDH1, IMPDH2, MTHFD2L, PAICS, PFAS, PPAT